Nogales2020 - Genome-scale metabolic network of Pseudomonas putida (iJN1462) (BioModels BIOMD0000001093): Benzoxazinoid biosynthesis
Organism: Pseudomonas putida
1 reaction and 2 genes.
The model assigns no subsystems; reactions are grouped by the KEGG pathway of their KEGG reaction, so a group may be only a fragment of its pathway.

reaction | equation | compartment | EC | gene rule | PMID
Tryptophan synthase (indoleglycerol phosphate) | C'-(3-Indolyl)-glycerol 3-phosphate -> Glyceraldehyde 3-phosphate + Indole | cytosol | 4.1.2.8, 4.2.1.20 | trpA and trpB | -